A KEGG ortholog group

## Functional classification
- KEGG Orthology (KO) > Brite Hierarchies > Protein families: signaling and cellular processes > CD molecules
- CD molecules > Proteins

This ortholog is CD302 antigen.
KEGG ortholog K06722
Symbol: CD302

## Genes in model organisms
- Homo sapiens (human): CD302
- Mus musculus (house mouse): Cd302
- Rattus norvegicus (rat): Cd302
- Danio rerio (zebrafish): cd302

## References
- Kato M et al. The novel endocytic and phagocytic C-Type lectin receptor DCL-1/CD302 on macrophages is colocalized with F-actin, suggesting a role in cell adhesion and migration. J Immunol 179:6052-63 (2007) PMID:17947679
